Pathway: L-lysine biosynthesis via AAA pathway
Organism: Neurospora crassa (strain ATCC 24698 / 74-OR23-1A / CBS 708.71 / DSM 1257 / FGSC 987)

Class: Amino-acid biosynthesis

Sub-pathway: L-alpha-aminoadipate from 2-oxoglutarate
Step 3 of 5: Homoaconitase, mitochondrial, gene lys-4, UniProt Q870W1, EC 4.2.1.36
  (2R,3S)-homoisocitrate = cis-homoaconitate + H2O [RHEA:15485]
  Cofactors: [4Fe-4S] cluster
  Location: Mitochondrion

Sub-pathway: L-lysine from L-alpha-aminoadipate (fungal route)
Step 3 of 3: Saccharopine dehydrogenase [NAD(+), L-lysine-forming], gene lys-4, UniProt Q7SFX6, EC 1.5.1.7
  L-saccharopine + NAD(+) + H2O = L-lysine + 2-oxoglutarate + NADH + H(+) [RHEA:12440]
  Evidence for the pathway: curator inference (PMID:14304863)
